# Benzene-1,2,4-triol <=> 2-Hydroxy-1,4-benzoquinone
KEGG reaction R06853

Equation
Benzene-1,2,4-triol <=> 2-Hydroxy-1,4-benzoquinone

Compounds
* Benzene-1,2,4-triol (C02814, C6H6O3)
* 2-Hydroxy-1,4-benzoquinone (C07103, C6H4O3)

Substrate-product pairs
* Benzene-1,2,4-triol / 2-Hydroxy-1,4-benzoquinone (RC01360)

Pathways
* Aminobenzoate degradation (map00627)

Enzymes
* (EC 1.1.-.-)

Comment
* 1,2,4-benzenetriol dehydrogenase
